Equation: (Z)-N-(sulfonatooxy)prop-2-enimidothioate = allyl thiocyanate + sulfate
Left side:
- (Z)-N-(sulfonatooxy)prop-2-enimidothioate: CHEBI:183062; formula C4H5NO4S2, charge -2; SMILES C=CC/C([S-])=N/OS(=O)(=O)[O-]
Right side:
- allyl thiocyanate: CHEBI:183082; formula C4H5NS, charge 0; SMILES C=CCSC#N
- sulfate: CHEBI:16189; formula O4S, charge -2; SMILES O=S(=O)([O-])[O-]
Reaction SMILES (left to right): C=CC/C([S-])=N/OS(=O)(=O)[O-]>>C=CCSC#N.O=S(=O)([O-])[O-]
Status: approved, chemically balanced.

Enzymes curated in Swiss-Prot (1 proteins, 1 organisms):
- Thlaspi arvense (Field penny-cress): TFP (G1FNI6; experimental; PMID:21783213)

Literature: PMID:21783213

Enzyme classification: EC 4.8.1.8, N-(sulfonatooxy)prop-2-enimidothioate sulfolyase
Cross-references: KEGG R13133
Rhea entry RHEA:69316.
